Working Model for the Late-Acting Function of NFU1 in Mitochondrial Fe-S Protein BiogenesisThe findings of this work suggest a late-acting function of NFU1 in the pathway of Fe-S (red and yellow circles) protein maturation
A Fatal Mitochondrial Disease Is Associated with Defective NFU1 Function in the Maturation of a Subset of Mitochondrial Fe-S Proteins. Aleix Navarro-Sastre, et al. Am J Hum Genet. 2011 Nov 11;89(5):656-667. PMC3213398, Figure 7

A Working Model for the Late-Acting Function of NFU1 in Mitochondrial Fe-S Protein BiogenesisThe findings of this work suggest a late-acting function of NFU1 in the pathway of Fe-S (red and yellow circles) protein maturation. NFU1 is preferentially needed for Fe-S cluster assembly of succinate dehydrogenase (SDH) and lipoic acid synthase (LAS), but not of other proteins such as aconitase. An NFU1 functional defect due to a point mutation in the fatal mitochondrial disease described in this work results in defective SDH and LAS and hence in decreased synthesis of lipoic acid (LA) and a lack of lipoylation of the E2 subunits of PDH, α-KGDH, and BCDH and the H protein of GCS. In contrast to depletion of NFU1, depletion of the major Fe-S scaffold ISCU affects maturation of virtually all cellular Fe-S proteins, including cytosolic ones, which additionally need the CIA machinery for maturation. ISCU, together with the cysteine desulfurase Nfs1-Isd11 and frataxin, which is depleted in Friedreich ataxia, is also required for de novo synthesis of a transiently bound Fe-S cluster on NFU1. Chaperones and GRX5 may be involved in Fe-S cluster release from ISCU and transfer to both NFU1 and target apoproteins. Finally, NFU1 is needed for maturation of specific targets such as LAS and SDH. In this late step, NFU1 may cooperate with IBA57-ISCA1, yet these latter proteins appear to address most or all mitochondrial target proteins with a [4Fe-4S] cluster.

Candidate Homo sapiens genes, from OCR of the figure and alias matching: ISCU, IBA57, ISCA1, NFS1, NEU1, NFU1
